MLH2 (SGD:S000004025)
Organism: Saccharomyces cerevisiae S288C
Type: Gene Ontology causal activity model

Annotated activities:
- MLH2 acts in mismatch repair [mutant phenotype: PMID 10679328]
- MLH2 acts in reciprocal meiotic recombination [mutant phenotype: PMID 15467363]
Other statements:
- MLH2 (contributes to bubble DNA binding) [direct assay: PMID 28051769]
- MLH2 (contributes to heteroduplex DNA loop binding) [direct assay: PMID 28051769]
- MLH2 (located in nucleus) [physical interaction: PMID 10570173]
- MLH2 (part of MutLbeta complex) [physical interaction: PMID 10570173]